Faim (MGI:MGI:1344387)
Organism: Mus musculus
Type: Gene Ontology causal activity model

Annotated activities:
- Faim acts causally upstream of or within negative regulation of extrinsic apoptotic signaling pathway via death domain receptors [direct assay: PMID 10075978]